OXCT1, 3-oxoacid CoA transferase 1 (Homo sapiens)

Lipid-related gene in the LIPID MAPS Proteome Database (LMP001815). Gene ID 5019. UniProt P55809.

Synonyms: OXCT; SCOT
Alternate names: succinyl-CoA:3-ketoacid coenzyme A transferase 1, mitochondrial; SCOT-s; 3-oxoacid CoA-transferase 1; 3-oxoacid-CoA transferase 1; succinyl CoA:3-oxoacid CoA transferase; succinyl-CoA:3-ketoacid-CoA transferase; somatic-type succinyl CoA:3-oxoacid CoA-transferase; somatic-type succinyl-CoA:3-oxoacid CoA-transferase; somatic-type succinyl-CoA:3-oxoacid-CoA-transferase; succinyl-CoA:3-ketoacid-coenzyme A transferase 1, mitochondrial
Map Location: 5p13.1
EC Number: 2.8.3.5
Summary: This gene encodes a member of the 3-oxoacid CoA-transferase gene family. The encoded protein is a homodimeric mitochondrial matrix enzyme that plays a central role in extrahepatic ketone body catabolism by catalyzing the reversible transfer of coenzyme A from succinyl-CoA to acetoacetate. Mutations in this gene are associated with succinyl CoA:3-oxoacid CoA transferase deficiency. [provided by RefSeq, Jul 2008]
Catalytic Activity: Succinyl-CoA + a 3-oxo acid = succinate + a 3- oxoacyl-CoA.
Disease: Succinyl-CoA-3-ketoacid-CoA transferase deficiency (SCOTD) [MIM
Function: Key enzyme for ketone body catabolism. Transfers the CoA moiety from succinate to acetoacetate. Formation of the enzyme-CoA intermediate proceeds via an unstable anhydride species formed between the carboxylate groups of the enzyme and substrate.
Pathway: Ketone metabolism; succinyl-CoA degradation; acetoacetyl- CoA from succinyl-CoA
Similarity: Belongs to the 3-oxoacid CoA-transferase family.
Subcellular Location: Mitochondrion matrix.
Subunit: Homodimer.
Tissue Specificity: Abundant in heart, followed in order by kidney, brain, and muscle, whereas in liver it is undetectable; also detectable in leukocytes and fibroblasts.
BioCyc pathways: ketolysis
Reactome pathways: Ketone body metabolism; Utilization of Ketone Bodies
GO function: 3-oxoacid CoA-transferase activity (IMP); protein homodimerization activity (NAS)
GO process: adipose tissue development (IEA); brain development (IEA); cellular ketone body metabolic process (IMP); cellular lipid metabolic process (TAS); cellular response to acid chemical (IEA); cellular response to glucose stimulus (IEA); heart development (IEA); ketone body catabolic process (TAS); ketone catabolic process (IEA); positive regulation of insulin secretion (IEA); response to activity (IEA); response to drug (IEA); response to ethanol (IEA); response to hormone (IEA); response to nutrient (IEA); response to starvation (IEA); small molecule metabolic process (TAS)
GO component: mitochondrial matrix (TAS); mitochondrion (IDA)
Domains: 3-oxoacid CoA-transferase, subunit A; 3-oxoacid CoA-transferase, subunit B; 3-oxoacid_CoA-transferase; Coenzyme A transferase active site; Coenzyme A transferase binding site; Coenzyme A transferase family I